Type: protein
Organism: Homo sapiens

Curated causal relations that act on it:
NEK2 (Serine/threonine-protein kinase Nek2) down-regulates the activity of [this protein] by phosphorylation.
  Evidence (PMID 25704143; Homo sapiens): Nek2 phosphorylates C-Nap1, rootletin and beta-catenin to regulate centrosome separation.

Regulated entity: NCAPD2
Identifier: Q15021
Protein name: Condensin complex subunit 1